A KEGG ortholog group

[Reactions catalysed]
Mevalonyl-CoA <=> Anhydromevalonyl-CoA + H2O (R13752)

[Pathways]
Biosynthesis of various siderophores (map00975)
Metabolic pathways (map01100)
Biosynthesis of secondary metabolites (map01110)

[Modules]
Fusarinine C biosynthesis, ornithine => fusarinine C (M01071)

This ortholog is mevalonyl-CoA hydratase.
KEGG ortholog K22150
Symbol: SIDH

[Cross-references]
COG: COG1024

[References]
Grundlinger M et al. Fungal siderophore biosynthesis is partially localized in peroxisomes. Mol Microbiol 88:862-75 (2013) PMID:23617799
